Targeting ERBB Activation Mediated by CD74-NRG1
ERBB signaling interrupted: targeting ligand-induced pathway activation. Frederick H. Wilson, et al. Cancer Discov. 2018 Jun;8(6):676-678. PMC6330656, F1

Schematic representation of the potential consequences of either pan-ERBB TKIs (such as afatinib, left) or an anti-ERBB3 antibody (such as GSK2849330, right) on ERBB2-ERBB3 heterodimerization. In this model, the CD74-NRG1 fusion protein binds ERBB3 inducing heterodimerization with ERBB2 and stimulating cell survival and proliferation. A pan-ERBB TKI may partially inhibit ERBB2 kinase activity and modestly suppress signaling which, in some cases, may elicit anti-tumor effects in patients (, ). An anti-ERBB3 antibody may lead to more potent inhibition of ERBB2-ERBB3 signaling leading to tumor regression ().

Text mining of the figure suggests these Homo sapiens genes: CD74, NRG1, ERBB2, ERBB3
